HRK
Type: protein
Organism: Homo sapiens
Identifier: O00198
Protein name: Activator of apoptosis harakiri

Targets:
HRK down-regulates BCL2 by binding. PMID 9130713
HRK down-regulates BCL2L1 by binding. PMID 9130713